Curated lipid reactions of one Homo sapiens enzyme (SwissLipids):

- ATP + 1,2-diacyl-sn-glycero-3-phospho-1D-myo-inositol => ADP + H+ + 1,2-diacyl-sn-glycero-3-phospho-1D-myo-inositol-3-phosphate [RHEA:12710]
- 1,2-diacyl-sn-glycero-3-phospho-1D-myo-inositol-4-phosphate + ATP => ADP + H+ + 1,2-diacyl-sn-glycero-3-phospho-1D-myo-inositol-3,4-bisphosphate [RHEA:18374]
- 1,2-diacyl-sn-glycero-3-phospho-1D-myo-inositol-4,5-bisphosphate + ATP => 1,2-diacyl-sn-glycero-3-phospho-1D-myo-inositol-3,4,5-trisphosphate + H+ + ADP [RHEA:21293]

The entry described above is PIK3C2A (Phosphatidylinositol 4-phosphate 3-kinase C2 domain-containing subunit alpha, O00443), Homo sapiens.